Pathway figure: Pentose phosphate pathway
Paper: Collateral Glucose-Utlizing Pathwaya in Diabetic Polyneuropathy. Hiroki Mizukami, et al. Int J Mol Sci. 2021 Jan;22(1):94. PMC7796340, F6

Caption: Pentose phosphate pathway. Glucose 6-phosphate is metabolized to a series of pentoses, such as ribose 5-phosphate. Transketolase catalyzes the conversion of ribose 5-phosphate into fructose 6-phosphate and glyceraldehyde 3-phosphate. DPN, diabetic polyneuropathy; Glut, glucose transporter; GSH, glutathione; NADP(H), nicotinamide adenine dinucleotide phosphate; TCA cycle, tricarboxylic acid cycle.
